# chrysanthemyl/lavandulyl diphosphate synthase / chrysanthemol synthase
KEGG ortholog K29095
Symbol: CDS, FDS-5
EC: 2.5.1.67, 2.5.1.69, 3.1.7.-

[Reactions catalysed]
  Chrysanthemyl diphosphate + H2O <=> Chrysanthemol + Diphosphate (R13653)
  2 Dimethylallyl diphosphate <=> Diphosphate + Chrysanthemyl diphosphate (R08948)

[Pathways]
  alpha-Linolenic acid metabolism (map00592)
  Biosynthesis of secondary metabolites (map01110)
